Data on one enzyme class from the literature (BRENDA) (part 2 of 4)
Reaction: methane + quinol + O2 = methanol + quinone + H2O
Function in Methylococcus capsulatus: enzyme pMMO contains a copper active site, active site structure, overview. Density functional theory and quantum mechanics/molecular mechanics calculations using the Methylococcus capsulatus pMMO structure as a starting model suggesting that a mononuclear copper active site may be viable, proceeding through a CuIII-oxo (CuII-Oยท) species [Ross 2017]; physiological function (methane monooxygenase (MMO) enzymes activate O2 for oxidation of methane. Two distinct MMOs exist in nature, a soluble form that uses a diiron active site (sMMO) and a membrane-bound form with a catalytic copper center (pMMO)) [Ross 2017]; evolution (the enzyme is a member of the copper-containing membrane monooxygenase (CuMMO) superfamily) [Liew 2014]; structure-function relationship of copper-containing membrane monooxygenases [Liew 2014]; metabolism (during production of particulate methane monooxygenase, the majority of quinones are directed to methane oxidation) [Larsen 2016]; metabolism (the enzyme expresses the soluble enzyme form under copper limitation, and the membrane-bound particulate MMO at high copper-to-biomass ratio, analysis of the mechanism of the copper switch. Transcriptomic profiling of particulate MMO and soluble MMO, EC 1.14.13.25, using Methylococcus capsulatus DNA microarrays. 137 ORFs are found to be differentially expressed between cells producing sMMO and pMMO, while only minor differences in gene expression are observed between the pMMO-producing cultures. Of these, 87 genes are upregulated during sMMO-producing cells, i.e. during copper-limited growth. Major changes takes place in the respiratory chain between pMMO-and sMMO-producing cells, and quinone are predominantly used as the electron donors for methane oxidation by pMMO. Proposed pathway of methane oxidation in Methylococcus capsulatus cells producing either sMMO or pMMO, overview) [Larsen 2016]; analysis of structural and functional differences of sMMO, EC 1.14.13.25, and pMMO, substrate/product/cofactor-active site interactions, docking analysis of interactions between cofactors and corresponding enzymes. Molecular simulations and modeling, overview [Zhang 2017b]; physiological function (MMO is an enzyme complex that can oxidize the C-H bonds in methane and other alkanes. As one of the oxidoreductase group,MMOplays a critical role in the first step of methanotrophs metabolism where methane is transformed into methanol) [Zhang 2017b]
Expression in Methylococcus capsulatus: up-regulated (the pMMO enzyme is expressed in cells grown under high copper-to-biomass ratios) [Murrell 2000]; up-regulated (pMMO is expressed at high copper/biomass ratios) [Zhang 2009]; up-regulated (pMMO is produced when the copper/biomass ratio is high) [Anthony 2008]
Localisation in Methylococcus capsulatus: membrane [Murrell 2000, Balasubramanian 2007, Yu 2007, Ng 2008, Martinho 2007, Tumanova 2008, Zhang 2009, Rosenzweig 2008, Gvozdev 2008, Himes 2009, Anthony 2008, Shiemke 1995, Chan 2011, Smith 2011a, Culpepper 2012a, Chen 2012, Culpepper 2014b, Liew 2014, Larsen 2016]; cytoplasm (cytoplasmatic, soluble enzyme form termed sMMO) [Zahn 1996]; membrane (membrane-bound particulate enzyme form termed pMMO) [Zahn 1996, Nguyen 1998]; membrane (enzyme from cells grown under conditions of high copper availability is membrane-bound) [Nguyen 1998]; membrane (associated) [Basu 2003, Choi 2003, Choi 2005]; membrane (bound to) [Lieberman 2003]; cytoplasm (sMMO) [Kitmitto 2005]; membrane (bound, pMMO) [Kitmitto 2005]; two distinct enzyme forms exist: a soluble cytoplasmic sMMO and a membrane-bound particulate pMMO [Kitmitto 2005]; membrane (bound) [Vasilev 2006]; membrane (integral membrane protein) [Chan 2008]; membrane (membrane-bound) [Culpepper 2014a, Sirajuddin 2014, Ross 2017, Zhang 2017b]; membrane (an integral membrane metalloenzyme) [Itoyama 2016]; membrane (membrane-bound pMMO is expressed abundantly in high surface area) [Blanchette 2016]
Source tissue in Methylococcus capsulatus: transcriptomic profiling of particulate MMO is used to investigate the gene expression pattern in Methylococcus capsulatus during methanotrophic growth in the presence and absence of copper, overview [Larsen 2016]
Variants in Methylococcus capsulatus: native occurence of a truncated form of pMMO with different molecular weight [Nguyen 1998]; H137A/H139A (the mutant of subunit domain spmoB disrupts the dicopper site and exhibits no activity) [Culpepper 2012b]; H48N (the mutant of subunit domain spmoB disrupts the monocopper site, but still exhibits enzyme activity) [Culpepper 2012b]; H48N/H137A/H139A (the mutant of subunit domain spmoB disrupts the dicopper site and exhibits no activity) [Culpepper 2012b]; H33A/H137A/H137A/H139A/H48N (site-directed mutagenesis) [Culpepper 2014b]; H33A/H137A/H139A (site-directed mutagenesis) [Culpepper 2014b]; H48N (site-directed mutagenesis) [Culpepper 2014b]; H72A (site-directed mutagenesis) [Culpepper 2014b]; construction of a printed enzyme-embedded polymer motif in a flow-through bioreactor that is highly flexible and might be useful in a wide range of applications, especially those involving gas-liquid reactions. Embedding the material within a silicone lattice to create mechanically robust, gas-permeable membranes, and direct printing of micron-scale structures with controlled geometry. Embedding Methylococcus capsulatus (Bath) pMMO in a PEGDA-based polymer hydrogel. A dramatic decrease in pMMO activity is observed as the polyethylene glycol diacrylate (PEGDA) vol% is increased. Thinner membranes yield higher activity up to a threshold where the activity reaches a maximum, kinetics of pMMO, overview [Blanchette 2016]
Subunits in Methylococcus capsulatus: heterotrimer (1 * 45000 + 1 * 27000 + 1 * 23000, SDS-PAGE) [Murrell 2000, Chan 2011, Chen 2012]; pMMO subunit A has acetylene binding ability [Zahn 1996]; trimer (1 * 47000 + 1 * 27000 + 1 * 25000, pMMO, mass spectrometry and SDS-PAGE) [Zahn 1996]; trimer (1 * 45000 + 1 * 26000 + 1 * 23000, pMMO, SDS-PAGE) [Nguyen 1998]; hexamer (alpha2beta2gamma2) [Lieberman 2003]; trimer (1 * 47000 + 1 * 26000 + 1 * 23000, three-dimensional structure analysis of purified pMMO by electron microscopy and single-particle analysis at 23 A resolution, overview) [Kitmitto 2005]; oligomer (x * 47000 + x * 26000 + x * 23000, SDS-PAGE) [Vasilev 2006]; heterotrimer (1 * 47000 + 1 * 24000 + 1 * 22000, X-ray crystallography) [Balasubramanian 2007]; heterotrimer (1 * 42785 + 1 * 29733 + 1 * 28328, MALDI-TOF mass spectrometry) [Chan 2008]; heterotrimer (1 * 47000 + 1 * 27000 + 1 * 25000, SDS-PAGE, pMMOH) [Tumanova 2008]; heterotrimer (pMH, 1 * 47000, + 1 * 27000 + 1 * 25000, alphabetagamma-subunit, SDS-PAGE) [Gvozdev 2008]; heterotrimer (crystallography) [Himes 2009]; heterotrimer (1 * 42785 + 1 * 29073 + 1 * 28328, MALDI-TOF mass spectrometry) [Chan 2011]; heterotrimer (1 * 42786 + 1 * 29063 + 1 * 28376, calculated from amino acid sequence) [Chan 2011]; heterotrimer [Culpepper 2012a]; heterotrimer (2 * 000, calculated from amino acid sequence) [Culpepper 2012b]; heterotrimer (the pMMO is an about 300 kDa alpha3beta3gamma3 trimer comprising three copies each of the pmoB (alpha), pmoA (beta), and pmoC (gamma) subunits. The pmoA and pmoC subunits are composed primarily of transmembrane helices, and pmoB consists of two periplasmic cupredoxin-like domains linked by two transmembrane helices. The active site is proposed to be a dinuclear copper center located in the N-terminal pmoB periplasmic domain close to the membrane interface) [Culpepper 2014a]; enzyme pMMO is a large protein complex with three subunits, PmoA, PmoB and PmoC, and many copper ions, three-dimensional structure of pMMO, overview [Pham 2015]; trimer (1 * 26690, subunit pmoB + 1 * 29000, subunit pmoA, + 1 * 42000, subunit pmoB, SDS-PAGE) [Pham 2015]; heterotrimer (the enzyme consists of three subunits, pmoB, pmoA, and pmoC, organized in an alpha3beta3gamma3 trimer) [Itoyama 2016]; heterotrimer (alpha3beta3gamma3 trimer comprising three copies each of the pmoB (alpha), pmoA (beta), and pmoC (gamma) subunits) [Culpepper 2014b]; heterotrimer (three pMMO subunits confirmed by mass spectrometry) [Sirajuddin 2014]
Subunits in Methylococcus capsulatus: enzyme structure comparisons, overview [Liew 2014]; heterotrimer (enzyme pMMO possesses an alpha3beta3gamma3 trimeric structure composed of the pmoB, pmoA, and pmoC polypeptides and multiple metal binding sites) [Zhang 2017b]
Molecular weight in Methylococcus capsulatus: 23000 Da (1 * 45000 + 1 * 27000 + 1 * 23000, SDS-PAGE) [Murrell 2000, Chan 2011, Chen 2012]; 27000 Da (1 * 45000 + 1 * 27000 + 1 * 23000, SDS-PAGE) [Murrell 2000, Chan 2011, Chen 2012]; 45000 Da (1 * 45000 + 1 * 27000 + 1 * 23000, SDS-PAGE) [Murrell 2000, Chan 2011, Chen 2012]; 25000 Da (1 * 47000 + 1 * 27000 + 1 * 25000, pMMO, mass spectrometry and SDS-PAGE) [Zahn 1996]; 27000 Da (1 * 47000 + 1 * 27000 + 1 * 25000, pMMO, mass spectrometry and SDS-PAGE) [Zahn 1996]; 47000 Da (1 * 47000 + 1 * 27000 + 1 * 25000, pMMO, mass spectrometry and SDS-PAGE) [Zahn 1996]; 99000 Da (pMMO, mass spectrometry) [Zahn 1996]; 23000 Da (1 * 45000 + 1 * 26000 + 1 * 23000, pMMO, SDS-PAGE) [Nguyen 1998]; 26000 Da (1 * 45000 + 1 * 26000 + 1 * 23000, pMMO, SDS-PAGE) [Nguyen 1998]; 45000 Da (1 * 45000 + 1 * 26000 + 1 * 23000, pMMO, SDS-PAGE) [Nguyen 1998]; 94000 Da (pMMO) [Nguyen 1998]; 200000 Da (non-denaturing PAGE) [Lieberman 2003]; 23000 Da (1 * 47000 + 1 * 26000 + 1 * 23000, three-dimensional structure analysis of purified pMMO by electron microscopy and single-particle analysis at 23 A resolution, overview) [Kitmitto 2005]; 26000 Da (1 * 47000 + 1 * 26000 + 1 * 23000, three-dimensional structure analysis of purified pMMO by electron microscopy and single-particle analysis at 23 A resolution, overview) [Kitmitto 2005]; 47000 Da (1 * 47000 + 1 * 26000 + 1 * 23000, three-dimensional structure analysis of purified pMMO by electron microscopy and single-particle analysis at 23 A resolution, overview) [Kitmitto 2005]; 390000 Da (gel filtration) [Kitmitto 2005]; 23000 Da (x * 47000 + x * 26000 + x * 23000, SDS-PAGE) [Vasilev 2006]; 26000 Da (x * 47000 + x * 26000 + x * 23000, SDS-PAGE) [Vasilev 2006]; 47000 Da (x * 47000 + x * 26000 + x * 23000, SDS-PAGE) [Vasilev 2006]; 660000 Da (solubilized enzyme, gel filtration) [Vasilev 2006]; 22000 Da (1 * 47000 + 1 * 24000 + 1 * 22000, X-ray crystallography) [Balasubramanian 2007]; 24000 Da (1 * 47000 + 1 * 24000 + 1 * 22000, X-ray crystallography) [Balasubramanian 2007]; 47000 Da (1 * 47000 + 1 * 24000 + 1 * 22000, X-ray crystallography) [Balasubramanian 2007]; 28328 Da (1 * 42785 + 1 * 29733 + 1 * 28328, MALDI-TOF mass spectrometry) [Chan 2008]; 29733 Da (1 * 42785 + 1 * 29733 + 1 * 28328, MALDI-TOF mass spectrometry) [Chan 2008]; 42785 Da (1 * 42785 + 1 * 29733 + 1 * 28328, MALDI-TOF mass spectrometry) [Chan 2008]; 25000 Da (1 * 47000 + 1 * 27000 + 1 * 25000, SDS-PAGE, pMMOH) [Tumanova 2008]; 27000 Da (1 * 47000 + 1 * 27000 + 1 * 25000, SDS-PAGE, pMMOH) [Tumanova 2008]
Molecular weight in Methylococcus capsulatus: 47000 Da (1 * 47000 + 1 * 27000 + 1 * 25000, SDS-PAGE, pMMOH) [Tumanova 2008]; 99000 Da (SDS-PAGE) [Tumanova 2008]; 25000 Da (pMH, 1 * 47000, + 1 * 27000 + 1 * 25000, alphabetagamma-subunit, SDS-PAGE) [Gvozdev 2008]; 27000 Da (pMH, 1 * 47000, + 1 * 27000 + 1 * 25000, alphabetagamma-subunit, SDS-PAGE) [Gvozdev 2008]; 47000 Da (pMH, 1 * 47000, + 1 * 27000 + 1 * 25000, alphabetagamma-subunit, SDS-PAGE) [Gvozdev 2008]; 99000 Da [Gvozdev 2008]; 28328 Da (1 * 42785 + 1 * 29073 + 1 * 28328, MALDI-TOF mass spectrometry) [Chan 2011]; 28376 Da (1 * 42786 + 1 * 29063 + 1 * 28376, calculated from amino acid sequence) [Chan 2011]; 29063 Da (1 * 42786 + 1 * 29063 + 1 * 28376, calculated from amino acid sequence) [Chan 2011]; 29073 Da (1 * 42785 + 1 * 29073 + 1 * 28328, MALDI-TOF mass spectrometry) [Chan 2011]; 42785 Da (1 * 42785 + 1 * 29073 + 1 * 28328, MALDI-TOF mass spectrometry) [Chan 2011]; 42786 Da (1 * 42786 + 1 * 29063 + 1 * 28376, calculated from amino acid sequence) [Chan 2011]; 100000 Da (apo-protein) [Chan 2011]; 220000 Da (purified pMMO-detergent complex, gel filtration) [Chan 2011]; 300000 Da (alpha3beta3gamma3 trimer comprising three copies each of the pmoB (alpha), pmoA (beta), and pmoC (gamma) subunits) [Culpepper 2014a]; 98000 Da (about) [Pham 2015]; 100000 Da (about) [Sirajuddin 2014]
pH optimum in Methylococcus capsulatus: 7.2 (assay at) [Kitmitto 2005]; 7.2-7.3 (assay at) [Vasilev 2006]; 7.5 (assay at) [Culpepper 2014b]; 7-7.2 (assay at) [Sirajuddin 2014]
Temperature optimum in Methylococcus capsulatus: 45 °C (assay at) [Kitmitto 2005, Culpepper 2014b]; 40-45 °C [Vasilev 2006]; 22 °C (assay at room temperature) [Sirajuddin 2014]; 37 °C [Zhang 2017b]
pH stability in Methylococcus capsulatus: 6.8 (or below: pMMO is irreversibly inactivated) [Nguyen 1998]
Stability in Methylococcus capsulatus: pMMO is very unstable in vitro [Nguyen 1998]
Storage in Methylococcus capsulatus: 4°C, reducing argon or nitrogen atmosphere, no loss of activity after 1 week [Zahn 1996]; -80°C, pMMO kinetically type I with respect to O2-sensitivity, repeated freeze-thaw-cycles, stable [Nguyen 1998]; -80°C, pMMO is stable to proteolysis for many months [Lieberman 2003]; 4°C, pMMO is stable to proteolysis for 1-2 weeks [Lieberman 2003]
Oxidation stability in Methylococcus capsulatus: sensitive to O2, 3 kinetically distinct froms of pMMO with respect to O2 tension, type I is stable with moderate activity, type II is highly unstable to oxygen, type III is an intermediate form [Nguyen 1998]
Crystal structure in Methylococcus capsulatus: to 2.8 A resolution [Rosenzweig 2008]; heterotrimer of three subunits, pmoA, pmoB, and pmoC, with a solvent-exposed domain above the trans-membrane domain, which consists of alpha-helices [Himes 2009]; enzyme pMMO crystal structure analysis, PDB ID 3RGB [Ross 2017]
Cloning in Methylococcus capsulatus: expressed in Escherichia coli [Murrell 2000]; genetic analysis of pMMO genes [Nguyen 1998]; two aqueous-exposed subdomains toward the N- and C-termini of the large subunit are expressed in Escherichia coli BL21 (DE3) cells [Yu 2007]; expressed in Escherichia coli BL21(DE3) or Rosetta (DE3) pLysS cells [Smith 2011a]; expressed in Escherichia coli BL21 cells [Chen 2012]; recombinant expression of wild-type holoenzyme and truncated recombinant periplasmic domains of pMMO (spmoB) [Culpepper 2014a]
Purification in Methylococcus capsulatus: pMMO [Zahn 1996]; pMMO after induction with copper, kinetic type I with respect to O2-sensitivity [Nguyen 1998]; membrane-associated methane-oxidizing complex consisting of the particulate methane mono-oxygenase, pMMOH, and an unidentified component, assigned as a potential particulate methane mono-oxygenase reductase, pMMOR [Basu 2003]; stable and active native pMMO from membranes, by solubilization with 1% w/v CHAPS, removal of soluble proteins, gel filtration, anion exchange chromatography, and ultrafiltration [Kitmitto 2005]; optimization of solubilization and purification procedure for the hydroxylase component of membrane-bound enzyme, purification to homogeneity involves solubilization by dodexylbeta-D-maltoside, ion exchange chromatography and gel filtration, the purification includes the loss of the reductase component [Vasilev 2006]; partially by preparation of washed membranes [Choi 2005]; Ni2+-Sepharose Fast Flow column chromatography [Yu 2007]; FPLC liquid chromatography and Mono Q HR 5/50 GL column chromatography [Tumanova 2008]; particulate form of methane hydroxylase (pMH) obtained by ion exchange and hydrophobic chromatography [Gvozdev 2008]; DEAE-Sepharose Fast Flow column chromatography, lysine agarose column chromatography, Sephacryl S-300HR gel filtration, QEA-Sephadex A-50 column chromatography, and Sephacryl S200 gel filtration, Superdex 200 gel filtration, or ammonium sulfate precipitation followed by Source 30Q column chroamtography [Chan 2011]; MonoQ 10/100 GL column chromatography and Sephacryl S100 gel filtration [Chen 2012]; native holoenzyme from isolated membranes by solubilization with detergent n-dodecyl beta-D-maltoside, ultrafiltration, and gel filtration [Culpepper 2014a]
Application in Methylococcus capsulatus: energy production (teh enzyme can be used as biocatalysts for industrial activation of methane at relatively low temperatures required for breaking the highly stable C-H bond(s)) [Zhang 2017b]
Reaction and mechanism in Methylosinus trichosporium: methane + quinol + O2 = methanol + quinone + H2O (mechanism) [Tonge 1975]
Natural substrates and products in Methylosinus trichosporium: methane + reduced acceptor + H* + O2 -> methanol + acceptor + H2O [Gou 2006, Culpepper 2012a]
Substrates and products in Methylosinus trichosporium: methane + reduced acceptor + H* + O2 -> methanol + acceptor + H2O [Cornish 1985, Tonge 1975, Zhang 2009]; methane + trans-dichloroethylene + vinyl chloride + trichloroethylene + O2 -> ? [Lee 2006]; Mn2+ + H2O2 -> ? [Zhang 2009, Culpepper 2012a]; pMMO cannot oxidize naphthalene [Zhang 2009]; pMMO has narrower substrate specificity but higher activity with smaller hydrocarbons like methane, ethane, and propene compared to sMMO [Zhang 2009]; 1,3-butadiene + duroquinol + O2 -> 1,2-epoxybut-3-ene + duroquinone + H2O (product: 100% 1,2-epoxybut-3-ene is produced, 36% (R)-selectivity, 64% (S)-selectivity) [Miyaji 2011]; 1-bromopropane + duroquinol + O2 -> 1-bromo-2-propanol + 1-propanol + 1-bromo-3-propanol + duroquinone + H2O (product: 72% 1-bromo-2-propanol (70% (R)-selectivity, 30% (S)-selectivity), 24% 1-propanol and 4% 1-bromo-3-propanol are produced) [Miyaji 2011]; 1-bromopropene + duroquinol + O2 -> 1-bromo-2,3-epoxypropane + allyl-alcohol + 1-propanol + duroquinone + H2O (product: 63% 1-bromo-2,3-epoxypropane, 31% allyl-alcohol and 6% 1-propanol are produced) [Miyaji 2011]; 1-butene + duroquinol + O2 -> 1,2-epoxybutane + duroquinone + H2O (product: 100% epoxybutane is produced, 36% (R)-selectivity, 64% (S)-selectivity) [Miyaji 2011]; 1-chloropropane + duroquinol + O2 -> 1-chloro-2-propanol + 1-propanol + 1-chloro-3-propanol + duroquinone + H2O (product: 64% 1-chloro-2-propanol (70% (R)-selectivity, 30% (S)-selectivity), 29% 1-propanol and 7% 1-chloro-3-propanol are produced) [Miyaji 2011]; 1-chloropropene + duroquinol + O2 -> 1-chloro-2,3-epoxypropane + allyl-alcohol + 1-propanol + duroquinone + H2O (product: 67% 1-chloro-2,3-epoxypropane, 23% allyl-alcohol and 10% 1-propanol are produced) [Miyaji 2011]; 2-bromopropane + duroquinol + O2 -> 2-bromo-1-propanol + acetone + duroquinone + H2O (product: 2-bromo-1-propanol shows 26% (R)-selectivity and 74% (S)-selectivity) [Miyaji 2011]; 2-chloropropane + duroquinol + O2 -> 2-chloro-1-propanol + ? + duroquinone + H2O (product: 1-chloro-2-propanol shows 26% (R)-selectivity and 74% (S)-selectivity) [Miyaji 2011]; butane + duroquinol + O2 -> 2-butanol + butanal + duroquinone + H2O (product: 91% 2-butanal and 9% butanal are produced) [Miyaji 2011]; cis-2-butene + duroquinol + O2 -> cis-2,3-epoxybutane + duroquinone + H2O (product: cis-2,3-epoxybutane is produced) [Miyaji 2011]; ethane + duroquinol + O2 -> ethanal + duroquinone + H2O (product: 100% ethanal is produced) [Miyaji 2011]
Substrates and products in Methylosinus trichosporium: ethylene + duroquinol + O2 -> epoxyethane + duroquinone + H2O (product: 100% epoxyethane produced) [Miyaji 2011]; methane + duroquinol + O2 -> methanol + duroquinone + H2O (product: 100% methanol is produced) [Miyaji 2011]; decyl-plastoquinol, reduced coenzyme Q1, and trimethylquinol can drive pMMO, though its activity is lower than that with duroquinol. Succinate-driven pMMO activity in the membrane fractions is also observed [Miyaji 2011]; pentane + duroquinol + O2 -> 2-pentanol + pentanal + duroquinone + H2O (product: 31% 2-pentanal and 69% pentanal are produced) [Miyaji 2011]; propane + duroquinol + O2 -> 2-propanol + propanal + duroquinone + H2O (product: 84% 2-propanal and 16% propanal are produced) [Miyaji 2011]; propene + duroquinol + O2 -> 1,2-epoxypropane + duroquinone + H2O (product: 57% (R)-selectivity, 43% (S)-selectivity) [Miyaji 2011]; propylene + duroquinol + O2 -> epoxypropane + allyl-alcohol + 1-propanol + duroquinone + H2O (product: 95% epoxypropane, 4.6% allyl-alcohol and 0.4% butanal are produced) [Miyaji 2011]; trans-2-butene + duroquinol + O2 -> trans-2,3-epoxybutane + trans-2-butane-1-al + duroquinone + H2O (product: 41% trans-2,3-epoxybutane and 59% trans-2-butane-1-al are produced) [Miyaji 2011]; n-butane + reduced acceptor + O2 -> 2-butanol + acceptor + H2O [Culpepper 2012a]; n-pentane + reduced acceptor + O2 -> 2-pentanol + acceptor + H2O [Culpepper 2012a]; methane + quinol + O2 -> methanol + quinone + H2O (methane activation occurs at the Cu centers of particulate methane monooxygenase) [Zhang 2017b]
Cofactors in Methylosinus trichosporium: succinate, particulate enzyme functions in vitro with either succinate or NADH as electron donor, soluble enzyme functions only with NADH [Cornish 1985]; NADH [Cornish 1985, Gou 2006, Culpepper 2012a]; succinate (electron donor, membrane-bound enzyme) [Cornish 1985]; ascorbate [Tonge 1975]; NADH (not: pMMO) [Xin 2002]; NADPH [Culpepper 2012a]; NAD+ (methane activation by particulate methane monooxygenase is NAD-dependent) [Zhang 2017b]
Metals and ions in Methylosinus trichosporium: Cu2+ (copper genetically regulates the enzyme activity of the soluble and membrane-bound form) [Cornish 1985]; Cu2+ (pMMO contains tightly bound copper, EDTA has no effect) [Xin 2002]; Cu2+ (increases enzyme expression and activity of the enzyme in recombinant Rhodococcus erythropolis strain LSSE8-1) [Gou 2006]; Zn2+ (increases enzyme expression and activity of the enzyme in recombinant Rhodococcus erythropolis strain LSSE8-1) [Gou 2006]; Cu2+ (required for activity) [Zhang 2009]; Cu2+ (pmMO contains copper ions (150 nmol per mg protein in membrane fractions) that are required for its enzymatic activity. Some increase in pMMO activity is observed by adding CuSO4) [Miyaji 2011]; Fe2+ (pmMO contains 450 nmol Fe2+ per mg protein in membrane fractions) [Miyaji 2011]; increase of activity is not observed by adding FeSO4 [Miyaji 2011]; Zn2+ (pmMO contains 1.5 nmol Zn2+ per mg protein in membrane fractions) [Miyaji 2011]; copper (contains 4.8 copper ions per 100 kDa protomer) [Culpepper 2012a]; Zinc (contains zinc) [Culpepper 2012a]; copper (the enzyme uses copper to oxidize methane. Activity of metal-depleted, membrane-bound enzyme can be restored by copper and not by iron) [Ross 2017]; Cu2+ (a metal centre in subunit-C, and not subunit-B, is essential for copper-containing membrane monooxygenase activity) [Liew 2014]; copper (the metal center consists of multiple copper centers, a dicopper center and a mono-copper center. Methane activation occurs at the Cu centers of particulate methane monooxygenase) [Zhang 2017b]
Inhibitors (-) in Methylosinus trichosporium: Acetylene (complete inhibition at 0.1 mM) [Lee 2006]
Specific activity in Methylosinus trichosporium: 0.011 µmol/min/mg (crude extract, using propylene as substrate, in 25 mM MOPS buffer (pH 7.0), at 30°C) [Miyaji 2011]; 0.012 µmol/min/mg (purified enzyme, using propylene as substrate, in 25 mM MOPS buffer (pH 7.0), at 30°C) [Miyaji 2011]; 0.003 µmol/min/mg (using propylene as substrate, pH and temperature not specified in the publication) [Culpepper 2012a]

Enzyme: EC 1.14.18.3: methane monooxygenase (particulate).
Names used in Methylococcus capsulatus: particulate methane monooxygenase [Murrell 2000, Lieberman 2003, Kitmitto 2005, Lieberman 2006, Choi 2005, Balasubramanian 2007, Chan 2008, Yu 2007, Ng 2008, Zhang 2009, Himes 2009, Anthony 2008, Chan 2011, Smith 2011a, Culpepper 2012a, Culpepper 2012b, Chen 2012, Cao 2018, Wang 2017a, Itoyama 2016, Culpepper 2014b, Sirajuddin 2014, Liew 2014, Blanchette 2016, Zhang 2017b]; pMMO [Murrell 2000, Basu 2003, Choi 2003, Lieberman 2003, Kitmitto 2005, Lieberman 2006, Choi 2005, Balasubramanian 2007, Chan 2008, Yu 2007, Ng 2008, Zhang 2009, Rosenzweig 2008, Gvozdev 2008, Himes 2009, Anthony 2008, Shiemke 1995, Chan 2011, Smith 2011a, Culpepper 2012a, Culpepper 2012b, Chen 2012, Cao 2018, Culpepper 2014a, Wang 2017a]; pMMO [Itoyama 2016, Culpepper 2014b, Sirajuddin 2014, Ross 2017, Liew 2014, Larsen 2016, Blanchette 2016, Zhang 2017b]; MMO [Zahn 1996, Vasilev 2006, Martinho 2007]; pMMO (particulate, membrane-bound enzyme form) [Zahn 1996]; sMMO (soluble, cytoplasmic enzyme form) [Zahn 1996]; particulate methane-oxidizing complex [Basu 2003]; pMMO hydroxylase [Kitmitto 2005]; pMMO-H [Kitmitto 2005]; membrane-associated methane monooxygenase [Choi 2005]; PmoB (large subunit of pMMO) [Yu 2007]; pMMO (consists of two protein components: NADH oxidoreductase (pMMOR) and hydroxylase (pMMOH)) [Tumanova 2008]; sMMO (consists of three components: hydroxylase (sMMOH), NADH-dependent reductase (sMMOR), and the regulatory protein B (sMMOB)) [Tumanova 2008]; particulate methane mono-oxygenase [Rosenzweig 2008]; membrane-bound methane monooxygenase [Gvozdev 2008, Cao 2018]; methane hydroxylase [Gvozdev 2008]; PMH [Gvozdev 2008]; mMMO [Anthony 2008]; spmoB (recombinant soluble domains of the pmoB subunit of particulate methane monooxygenase) [Culpepper 2012b]; particulate MMO [Culpepper 2014a]; copper-containing membrane monooxygenase [Liew 2014]; membrane-embedded methane monooxygenase [Larsen 2016]
Protein in Methylosinus trichosporium: studied in [Cornish 1985, Tonge 1975, Xin 2002, Lee 2006, Gou 2006, Zhang 2009, Miyaji 2011, Culpepper 2012a, Kalidass 2015, Ross 2017, Zhang 2017a, Liew 2014, Zhang 2017b]

References:
[Cornish 1985] Cornish, A.; MacDonald, J.; Burrows, K.J.; King, T.S.; Scott, D.; Higgins, I.J. Succinate as an in vitro electron donor for the particulate methane mono-oxygenase of Methylosinus trichosporium (1985), Biotechnol. Lett., 7, 319-324.
[Tonge 1975] Tonge, G.M.; Harrison, D.E.F.; Knowles, C.J.; Higgins, I.J. Properties and partial purification of the methane-oxidising enzyme system from Methylosinus trichosporium (1975), FEBS Lett., 58, 293-299.
[Murrell 2000] Murrell, J.C.; Gilbert, B.; McDonald, I.R. Molecular biology and regulation of methane monooxygenase (2000), Arch. Microbiol., 173, 325-332.
[Zahn 1996] Zahn, J.A.; DiSpirito, A.A. Membrane-associated methane monooxygenase from Methylococcus capsulatus (Bath) (1996), J. Bacteriol., 178, 1018-1029.
[Xin 2002] Xin, J.Y.; Cui, J.R.; Hu, X.X.; Li, S.B.; Xia, C.G.; Zhu, L.M.; Wang, Y.Q. Particulate methane monooxygenase from Methylosinus trichosporium is a copper-containing enzyme (2002), Biochem. Biophys. Res. Commun., 295, 182-186.
[Nguyen 1998] Nguyen, H.H.T.; Elliott, S.J.; Yip, J.H.K.; Chan, S.I. The particulate methane monooxygenase from Methylococcus capsulatus (Bath) is a novel copper-containing three-subunit enzyme. Isolation and characterization (1998), J. Biol. Chem., 273, 7957-7966.
[Basu 2003] Basu, P.; Katterle, B.; Andersson, K.K.; Dalton, H. The membrane-associated form of methane mono-oxygenase from Methylococcus capsulatus (Bath) is a copper/iron protein (2003), Biochem. J., 369, 417-427.
[Choi 2003] Choi, D.W.; Kunz, R.C.; Boyd, E.S.; Semrau, J.D.; Antholine, W.E.; Han, J.I.; Zahn, J.A.; Boyd, J.M.; de la Mora, A.M.; DiSpirito, A.A. The membrane-associated methane monooxygenase (pMMO) and pMMO-NADH:quinone oxidoreductase complex from Methylococcus capsulatus Bath (2003), J. Bacteriol., 185, 5755-5764.
[Lieberman 2003] Lieberman, R.L.; Shrestha, D.B.; Doan, P.E.; Hoffman, B.M.; Stemmler, T.L.; Rosenzweig, A.C. Purified particulate methane monooxygenase from Methylococcus capsulatus (Bath) is a dimer with both mononuclear copper and a copper-containing cluster (2003), Proc. Natl. Acad. Sci. USA, 100, 3820-3825.
[Lee 2006] Lee, S.W.; Keeney, D.R.; Lim, D.H.; Dispirito, A.A.; Semrau, J.D. Mixed pollutant degradation by Methylosinus trichosporium OB3b expressing either soluble or particulate methane monooxygenase: can the tortoise beat the hare? (2006), Appl. Environ. Microbiol., 72, 7503-7509.
[Kitmitto 2005] Kitmitto, A.; Myronova, N.; Basu, P.; Dalton, H. Characterization and structural analysis of an active particulate methane monooxygenase trimer from Methylococcus capsulatus (Bath) (2005), Biochemistry, 44, 10954-10965.
[Vasilev 2006] Vasilev, V.I.; Tikhonova, T.V.; Gvozdev, R.I.; Tukhvatullin, I.A.; Popov, V.O. Optimization of solubilization and purification procedures for the hydroxylase component of membrane-bound methane monooxygenase from Methylococcus capsulatus strain M (2006), Biochemistry (Moscow), 71, 1329-1335.
[Gou 2006] Gou, Z.; Xing, X.H.; Luo, M.; Jiang, H.; Han, B.; Wu, H.; Wang, L.; Zhang, F. Functional expression of the particulate methane mono-oxygenase gene in recombinant Rhodococcus erythropolis (2006), FEMS Microbiol. Lett., 263, 136-141.
[Lieberman 2006] Lieberman, R.L.; Kondapalli, K.C.; Shrestha, D.B.; Hakemian, A.S.; Smith, S.M.; Telser, J.; Kuzelka, J.; Gupta, R.; Borovik, A.S.; Lippard, S.J.; Hoffman, B.M.; Rosenzweig, A.C.; Stemmler, T.L. Characterization of the particulate methane monooxygenase metal centers in multiple redox states by X-ray absorption spectroscopy (2006), Inorg. Chem., 45, 8372-8381.
[Choi 2005] Choi, D.W.; Antholine, W.E.; Do, Y.S.; Semrau, J.D.; Kisting, C.J.; Kunz, R.C.; Campbell, D.; Rao, V.; Hartsel, S.C.; DiSpirito, A.A. Effect of methanobactin on the activity and electron paramagnetic resonance spectra of the membrane-associated methane monooxygenase in Methylococcus capsulatus Bath (2005), Microbiology, 151, 3417-3426.
[Balasubramanian 2007] Balasubramanian, R.; Rosenzweig, A.C. Structural and mechanistic insights into methane oxidation by particulate methane monooxygenase (2007), Acc. Chem. Res., 40, 573-580.
[Chan 2008] Chan, S.I.; Yu, S.S. Controlled oxidation of hydrocarbons by the membrane-bound methane monooxygenase: the case for a tricopper cluster (2008), Acc. Chem. Res., 41, 969-979.
[Yu 2007] Yu, S.S.; Ji, C.Z.; Wu, Y.P.; Lee, T.L.; Lai, C.H.; Lin, S.C.; Yang, Z.L.; Wang, V.C.; Chen, K.H.; Chan, S.I. The C-terminal aqueous-exposed domain of the 45 kDa subunit of the particulate methane monooxygenase in Methylococcus capsulatus (Bath) is a Cu(I) sponge (2007), Biochemistry, 46, 13762-13774.
[Ng 2008] Ng, K.Y.; Tu, L.C.; Wang, Y.S.; Chan, S.I.; Yu, S.S. Probing the hydrophobic pocket of the active site in the particulate methane monooxygenase (pMMO) from Methylococcus capsulatus (Bath) by variable stereoselective alkane hydroxylation and olefin epoxidation (2008), ChemBioChem, 9, 1116-1123.
[Martinho 2007] Martinho, M.; Choi, D.W.; Dispirito, A.A.; Antholine, W.E.; Semrau, J.D.; Muenck, E. Moessbauer studies of the membrane-associated methane monooxygenase from Methylococcus capsulatus Bath: evidence for a diiron center (2007), J. Am. Chem. Soc., 129, 15783-15785.
[Tumanova 2008] Tumanova, L.V.; Tukhvatullin, I.A.; Burbaev, D.S.; Gvozdev, R.I.; Andersson, K.K. The binuclear iron site of membrane-bound methane hydroxylase from Methylococcus capsulatus (strain M) (2008), Russ. J. Bioorg. Chem., 34, 177-185.
[Zhang 2009] Zhang, Y.; Xin, J.; Chen, L.; Xia, C. The methane monooxygenase intrinsic activity of kinds of methanotrophs (2009), Appl. Biochem. Biotechnol., 157, 431-441.
[Rosenzweig 2008] Rosenzweig, A.C. The metal centres of particulate methane mono-oxygenase (2008), Biochem. Soc. Trans., 36, 1134-1137.
[Gvozdev 2008] Gvozdev, R.; Tukhvatullin, I.; Tumanova, L. Purification and properties of membrane-bound methane hydroxylase from Methylococcus capsulatus (Strain M) (2008), Biol. Bull., 35, 161-169.
[Himes 2009] Himes, R.A.; Karlin, K.D. Copper-dioxygen complex mediated C-H bond oxygenation: relevance for particulate methane monooxygenase (pMMO) (2009), Curr. Opin. Chem. Biol., 13, 119-131.
[Anthony 2008] Anthony, C. A tribute to Howard Dalton and methane monooxygenase (2008), Sci. Prog., 91, 401-415.
[Shiemke 1995] Shiemke, A.K.; Cook, S.A.; Miley, T.; Singleton, P. Detergent solubilization of membrane-bound methane monooxygenase requires plastoquinol analogs as electron donors (1995), Arch. Biochem. Biophys., 321, 421-428.
[Chan 2011] Chan, S.I.; Nguyen, H.H.; Chen, K.H.; Yu, S.S. Overexpression and purification of the particulate methane monooxygenase from Methylococcus capsulatus (Bath) (2011), Methods Enzymol., 495, 177-193.
[Smith 2011a] Smith, S.M.; Balasubramanian, R.; Rosenzweig, A.C. Metal reconstitution of particulate methane monooxygenase and heterologous expression of the pmoB subunit (2011), Methods Enzymol., 495, 195-210.
[Miyaji 2011] Miyaji, A. Particulate methane monooxygenase from Methylosinus trichosporium OB3b (2011), Methods Enzymol., 495, 211-225.
[Culpepper 2012a] Culpepper, M.A.; Rosenzweig, A.C. Architecture and active site of particulate methane monooxygenase (2012), Crit. Rev. Biochem. Mol. Biol., 47, 483-492.
[Culpepper 2012b] Culpepper, M.A.; Cutsail, G.E.; Hoffman, B.M.; Rosenzweig, A.C. Evidence for oxygen binding at the active site of particulate methane monooxygenase (2012), J. Am. Chem. Soc., 134, 7640-7643.
[Chen 2012] Chen, K.H.; Wu, H.H.; Ke, S.F.; Rao, Y.T.; Tu, C.M.; Chen, Y.P.; Kuei, K.H.; Chen, Y.S.; Wang, V.C.; Kao, W.C.; Chan, S.I. Bacteriohemerythrin bolsters the activity of the particulate methane monooxygenase (pMMO) in Methylococcus capsulatus (Bath) (2012), J. Inorg. Biochem., 111, 10-17.
[Cao 2018] Cao, L.; Caldararu, O.; Rosenzweig, A.C.; Ryde, U. Quantum refinement does not support dinuclear copper sites in crystal structures of particulate methane monooxygenase (2018), Angew. Chem. Int. Ed. Engl., 57, 162 -166 .
[Kalidass 2015] Kalidass, B.; Ul-Haque, M.F.; Baral, B.S.; DiSpirito, A.A.; Semrau, J.D. Competition between metals for binding to methanobactin enables expression of soluble methane monooxygenase in the presence of copper (2015), Appl. Environ. Microbiol., 81, 1024-1031 .
[Culpepper 2014a] Culpepper, M.A.; Rosenzweig, A.C. Structure and protein-protein interactions of methanol dehydrogenase from Methylococcus capsulatus (Bath) (2014), Biochemistry, 53, 6211-6219 .
[Pham 2015] Pham, M.D.; Lin, Y.P.; Van Vuong, Q.; Nagababu, P.; Chang, B.T.; Ng, K.Y.; Chen, C.H.; Han, C.C.; Chen, C.H.; Li, M.S.; Yu, S.S.; Chan, S.I. Inactivation of the particulate methane monooxygenase (pMMO) in Methylococcus capsulatus (Bath) by acetylene (2015), Biochim. Biophys. Acta, 1854, 1842-1852 .
[Wang 2017a] Wang, V.C.; Maji, S.; Chen, P.P.; Lee, H.K.; Yu, S.S.; Chan, S.I. Alkane oxidation methane monooxygenases, related enzymes, and their biomimetics (2017), Chem. Rev., 117, 8574-8621 .
[Itoyama 2016] Itoyama, S.; Doitomi, K.; Kamachi, T.; Shiota, Y.; Yoshizawa, K. Possible peroxo state of the dicopper site of particulate methane monooxygenase from combined quantum mechanics and molecular mechanics calculations (2016), Inorg. Chem., 55, 2771-2775 .
[Culpepper 2014b] Culpepper, M.A.; Cutsail, G.E.; Gunderson, W.A.; Hoffman, B.M.; Rosenzweig, A.C. Identification of the valence and coordination environment of the particulate methane monooxygenase copper centers by advanced EPR characterization (2014), J. Am. Chem. Soc., 136, 11767-11775 .
[Sirajuddin 2014] Sirajuddin, S.; Barupala, D.; Helling, S.; Marcus, K.; Stemmler, T.L.; Rosenzweig, A.C. Effects of zinc on particulate methane monooxygenase activity and structure (2014), J. Biol. Chem., 289, 21782-21794 .
[Ross 2017] Ross, M.O.; Rosenzweig, A.C. A tale of two methane monooxygenases (2017), J. Biol. Inorg. Chem., 22, 307-319 .
[Zhang 2017a] Zhang, T.; Zhou, J.; Wang, X.; Zhang, Y. Coupled effects of methane monooxygenase and nitrogen source on growth and poly-beta-hydroxybutyrate (PHB) production of Methylosinus trichosporium OB3b (2017), J. Environ. Sci. (China), 52, 49-57 .
[Liew 2014] Liew, E. Mutagenesis of the hydrocarbon monooxygenase indicates a metal centre in subunit-C, and not subunit-B, is essential for copper-containing membrane monooxygenase activity (2014), Microbiology, 160, 1267-1277 .
[Larsen 2016] Larsen, O.; Karlsen, O.A. Transcriptomic profiling of Methylococcus capsulatus (Bath) during growth with two different methane monooxygenases (2016), MicrobiologyOpen, 5, 254-267 .
[Blanchette 2016] Blanchette, C.D.; Knipe, J.M.; Stolaroff, J.K.; DeOtte, J.R.; Oakdale, J.S.; Maiti, A.; Lenhardt, J.M.; Sirajuddin, S.; Rosenzweig, A.C.; Baker, S.E. Printable enzyme-embedded materials for methane to methanol conversion (2016), Nat. Commun., 7, 11900 .
[Zhang 2017b] Zhang, S.; Karthikeyan, R.; Fernando, S. Low-temperature biological activation of methane structure, function and molecular interactions of soluble and particulate methane monooxygenases (2017), Rev. Environ. Sci. Biotechnol., 16, 611-623 .